Reaction: hydrogencarbonate [side 1] + Glutathionyl-leuc4 [side 1] + prostaglandin E2 [side 2] = hydrogencarbonate [side 2] + Glutathionyl-leuc4 [side 2] + prostaglandin E2 [side 1]
Mass and charge balanced. Transport between compartments.
Compounds:
- hydrogencarbonate (MNXM1094693; chebi:17544), CHO3, charge -1, SMILES [H]OC(=O)[O-]
- Glutathionyl-leuc4 (MNXM162246; biggM:HC02199)
- prostaglandin E2 (MNXM661; chebi:606564), C20H31O5, charge -1, SMILES CCCCC[C@H](O)/C=C/[C@H]1[C@H](O)CC(=O)[C@@H]1C/C=C\CCCC(=O)[O-]

The same reaction in each source database:
- BiGG: Bicarbonate [extracellular] + Prostaglandin E2 [cytosol] + Glutathionyl-leuc4 [extracellular] = Bicarbonate [cytosol] + Prostaglandin E2 [extracellular] + Glutathionyl-leuc4 [cytosol]

Names: Resistance-Nodulation-Cell Division (RND)
EC numbers: 2.A.60.1.14
Source identifiers: BiGG r2215
MetaNetX MNXR106112
